O-phospho-L-serine---tRNA ligase
EC 6.1.1.27
Class: Ligases > Forming carbon-oxygen bonds > Ligases forming aminoacyl-tRNA and related compounds
Systematic name: O-phospho-L-serine:tRNACys ligase (AMP-forming)
Also called: O-phosphoseryl-tRNA ligase; non-canonical O-phosphoseryl-tRNA synthetase; SepRS

Reaction
* ATP + O-phospho-L-serine + tRNACys = AMP + diphosphate + O-phospho-L-seryl-tRNACys

Reactions in KEGG
* O-Phospho-L-serine + tRNA(Cys) + ATP <=> O-Phosphoseryl-tRNA(Cys) + Diphosphate + AMP (R08576)

Substrates
* ATP; O-phospho-L-serine; tRNA(Cys)

Products
* AMP; diphosphate; O-phospho-L-seryl-tRNACys

Pathways
* Aminoacyl-tRNA biosynthesis (map00970)

Comment
* In organisms like Archaeoglobus fulgidus lacking EC 6.1.1.16 (cysteine---tRNA ligase) for the direct Cys-tRNACys formation, Cys-tRNACys is produced by an indirect pathway, in which EC 6.1.1.27 (O-phosphoseryl-tRNA ligase) ligates O-phosphoserine to tRNACys, and EC 2.5.1.73 (O-phospho-L-seryl-tRNA: Cys-tRNA synthase) converts the produced O-phospho-L-seryl-tRNACys to Cys-tRNACys. The SepRS/SepCysS pathway is the sole route for cysteine biosynthesis in the organism [1]. Methanosarcina mazei can use both pathways, the direct route using EC 6.1.1.16 (cysteine---tRNA ligase) and the indirect pathway with EC 6.1.1.27 and EC 2.5.1.73 (O-phospho-L-seryl-tRNA: Cys-tRNA synthase) [2].

Orthologs
* O-phosphoseryl-tRNA synthetase (sepRS, K07587)

History
* EC 6.1.1.27 created 2009

References
* Fukunaga R and Yokoyama S. Structural insights into the first step of RNA-dependent cysteine biosynthesis in archaea. Nat Struct Mol Biol 14:272-9 (2007) PMID:17351629
* Hauenstein SI and Perona JJ. Redundant synthesis of cysteinyl-tRNACys in Methanosarcina mazei. J Biol Chem 283:22007-17 (2008) PMID:18559341
